Ortholog: activating transcription factor 1
KEGG ortholog K09053
Symbol: ATF1

Pathways:
- Aldosterone synthesis and secretion (map04925)
- Transcriptional misregulation in cancer (map05202)

Diseases:
- Clear cell sarcoma of soft tissue (H00052)

Functional classification:
- KEGG Orthology (KO) > Brite Hierarchies > Protein families: genetic information processing > Transcription factors
- Transcription factors > Eukaryotic type > Basic leucine zipper (bZIP) > CREB

Genes in model organisms:
- Homo sapiens (human): ATF1
- Mus musculus (house mouse): Atf1-ps, Atf1
- Rattus norvegicus (rat): Atf1
- Danio rerio (zebrafish): atf1

References:
- Covinsky M et al. EWS-ATF1 fusion transcripts in gastrointestinal tumors previously diagnosed as malignant melanoma. Hum Pathol 36:74-81 (2005) doi:10.1016/j.humpath.2004.10.015
- Yoshimura T et al. Multiple cDNA clones encoding nuclear proteins that bind to the tax-dependent enhancer of HTLV-1: all contain a leucine zipper structure and basic amino acid domain. EMBO J 9:2537-42 (1990) PMID:2196176
